A KEGG ortholog group

## Functional classification
  KEGG Orthology (KO) > Brite Hierarchies > Protein families: metabolism > Glycosyltransferases
  Glycosyltransferases > Glycan extension > Type 2 chain/Poly-N-acetyllactosamine

Name of this ortholog: beta-1,3-N-acetylglucosaminyltransferase 8
KEGG ortholog K09665
Symbol: B3GNT8
EC: 2.4.1.-

## Genes in model organisms
  Homo sapiens (human): B3GNT8
  Mus musculus (house mouse): B3gnt8
  Rattus norvegicus (rat): B3gnt8
  Danio rerio (zebrafish): b3gnt2l

## Cross-references
  CAZy: GT31

## References
  Seko A and Yamashita K. Characterization of a novel galactose beta1,3-N-acetylglucosaminyltransferase (beta3Gn-T8): the complex formation of beta3Gn-T2 and beta3Gn-T8 enhances enzymatic activity. Glycobiology 15:943-51 (2005) doi:10.1093/glycob/cwi082
  Ishida H et al. A novel beta1,3-N-acetylglucosaminyltransferase (beta3Gn-T8), which synthesizes poly-N-acetyllactosamine, is dramatically upregulated in colon cancer. FEBS Lett 579:71-8 (2005) doi:10.1016/j.febslet.2004.11.037
